Pathway figure: An ML-driven workflow for discovering and verifying bioactive NPs starts with ML predicting possible protein targets for an NP with an unknown molecular target
Paper: Artificial Intelligence-Driven Natural Product Discovery for Cancer Metastasis and Chemoresistance: From Computational Prediction to Preclinical Validation. Mohamed Ali Hussein, et al. Cancers (Basel). 2026 Mar;18(5). PMC12984267, F3

Caption: An ML-driven workflow for discovering and verifying bioactive NPs starts with ML predicting possible protein targets for an NP with an unknown molecular target. These predictions are matched with disease-related genes from GeneCards and DisGeNET to find clinically relevant candidates. Next, the candidates are expanded and analyzed within PPI networks in STRING, where features like hubs and bridges help identify potential targets and pathways. These network features, along with disease relevance, inform an ML model that ranks the targets. The top candidates are validated through molecular docking and molecular dynamics simulations to assess binding stability. Finally, biochemical and cellular assays confirm the results. Created with BioRender.com
